# S-adenosyl-L-methionine:N-acetylserotonin O-methyltransferase
KEGG reaction R04905

[Equation]
S-Adenosyl-L-methionine + 5-Hydroxyindoleacetate <=> S-Adenosyl-L-homocysteine + 5-Methoxyindoleacetate

[Compounds]
S-Adenosyl-L-methionine (C00019, C15H22N6O5S)
S-Adenosyl-L-homocysteine (C00021, C14H20N6O5S)
5-Hydroxyindoleacetate (C05635, C10H9NO3)
5-Methoxyindoleacetate (C05660, C11H11NO3)

[Substrate-product pairs]
S-Adenosyl-L-methionine / S-Adenosyl-L-homocysteine (RC00003)
5-Hydroxyindoleacetate / 5-Methoxyindoleacetate (RC00392)

[Pathways]
Tryptophan metabolism (map00380)

[Enzymes]
acetylserotonin O-methyltransferase (EC 2.1.1.4)

[Orthologs]
acetylserotonin O-methyltransferase (ASMT, K00543): human ASMT
